Olfactory receptors-F1
Signalling relations curated in SPIKE. Organism: Homo sapiens.
Mass Import

Family with members: OR1L4, OR1K1, OR1M1, OR1Q1, OR1J1, OR1B1, OR1S1, OR1S2, OR1L6, OR1L3, OR1D4, OR1A1, OR1A2, OR1N2, OR1L8, OR1J2, OR1N1, OR1I1, OR1D5, OR1C1, OR1J4, OR1E1, OR1E2, OR1L1, OR1G1, OR1D2, OR1F1